Relations of Homo sapiens KLK4 in Comparative Toxicogenomics Database, through Pathway Commons

KLK4 is affected by 17beta-hydroxy-5alpha-androstan-3-one [PMID 29581250]; Arsenic [PMID 25304211]; N(alpha)-methyl-L-tryptophan [PMID 22595364, 31054353]; benzo[a]pyrene [PMID 27901495, 30157460]; bis(2-ethylhexyl) phthalate [PMID 31163220]; mercury dichloride [PMID 27188386].